MNXR158688: Enoyl Coenzyme A Hydratase

Reaction: 8 NADH + 9 acetyl-CoA + 6 FADH2 + 20 H(+) = 6 FAD + 8 CoA + (9Z,12Z)-octadecadienoyl-CoA + 8 NAD(+) + 8 H2O
Mass and charge balanced.
Compounds:
- NADH (MNXM10; chebi:57945), C21H27N7O14P2, charge -2, SMILES NC(=O)C1=CN([C@@H]2O[C@H](COP(=O)([O-])OP(=O)([O-])OC[C@H]3O[C@@H](N4C=NC5=C4N=CN=C5N)[C@H](O)[C@@H]3O)[C@@H](O)[C@H]2O)C=CC1
- acetyl-CoA (MNXM1104266; chebi:57288), C23H34N7O17P3S, charge -4, SMILES CC(=O)SCCNC(=O)CCNC(=O)[C@H](O)C(C)(C)COP(=O)([O-])OP(=O)([O-])OC[C@H]1O[C@@H](N2C=NC3=C2N=CN=C3N)[C@H](O)[C@@H]1OP(=O)([O-])[O-]
- FADH2 (MNXM1105762; chebi:58307), C27H33N9O15P2, charge -2, SMILES CC1=CC2=C(C=C1C)N(C[C@H](O)[C@H](O)[C@H](O)COP(=O)([O-])OP(=O)([O-])OC[C@H]1O[C@@H](N3C=NC4=C3N=CN=C4N)[C@H](O)[C@@H]1O)C1=C(N2)C(=O)NC(=O)N1
- H(+) (MNXM1; mnx:PROTON), H, charge 1, SMILES [H+]
- FAD (MNXM1364149; chebi:57692), C27H33N9O15P2, charge 0, SMILES CC1=CC2=C(C=C1C)N(C[C@H](O)[C@H](O)[C@H](O)COP(=O)(O)OP(=O)(O)OC[C@H]1O[C@@H](N3C=NC4=C3N=CN=C4N)[C@H](O)[C@@H]1O)C1=NC(=O)NC(=O)C1=N2
- CoA (MNXM727276; chebi:57287), C21H32N7O16P3S, charge -4, SMILES CC(C)(COP(=O)([O-])OP(=O)([O-])OC[C@H]1O[C@@H](N2C=NC3=C2N=CN=C3N)[C@H](O)[C@@H]1OP(=O)([O-])[O-])[C@@H](O)C(=O)NCCC(=O)NCCS
- (9Z,12Z)-octadecadienoyl-CoA (MNXM735506; chebi:57383), C39H62N7O17P3S, charge -4, SMILES CCCCC/C=C\C/C=C\CCCCCCCC(=O)SCCNC(=O)CCNC(=O)[C@H](O)C(C)(C)COP(=O)([O-])OP(=O)([O-])OC[C@H]1O[C@@H](N2C=NC3=C2N=CN=C3N)[C@H](O)[C@@H]1OP(=O)([O-])[O-]
- NAD(+) (MNXM8; chebi:57540), C21H26N7O14P2, charge -1, SMILES NC(=O)C1=CC=C[N+]([C@@H]2O[C@H](COP(=O)([O-])OP(=O)([O-])OC[C@H]3O[C@@H](N4C=NC5=C4N=CN=C5N)[C@H](O)[C@@H]3O)[C@@H](O)[C@H]2O)=C1
- H2O (WATER; mnx:WATER), H2O, charge 0, SMILES [H]O[H]

The same reaction in each source database:
- BiGG HMR_3409 (Enoyl Coenzyme A Hydratase): 9 Acetyl-CoA + 6 Flavin adenine dinucleotide reduced + 8 H+ + 8 Nicotinamide adenine dinucleotide - reduced = 8 Coenzyme A + 6 Flavin adenine dinucleotide oxidized + 8 H2O H2O + 8 Nicotinamide adenine dinucleotide + Linoelaidyl coenzyme A
